Organism: Rattus norvegicus

Ligands in cell-cell communication lists:
- Tor2a (Torsin-2A): listed by ConnectomeDB2025; PMID 30552345

Receptor: Atp5f1b
Protein name: ATP synthase F(1) complex catalytic subunit beta, mitochondrial